# CsgBAC operon transcriptional regulatory protein (csgD, b1040, UniProt P52106)

Organism: Escherichia coli K-12 MG1655
General function: transcription, DNA-templated
Specific function: The master regulator for adhesive curli fimbriae expression; necessary for transcription of the csgBAC/ymdA operon. Plays a positive role in biofilm formation. May have the capability to respond to starvation and/or high cell density by activating csgBA transcription. Low-level constitutive expression confers an adherent curli fimbriae-expressing phenotype, up-regulates 10 genes and down-regulates 14 others.

## Gene Ontology
Function: bacterial-type RNA polymerase core promoter proximal region sequence-specific DNA binding; plasma membrane; positive regulation of DNA-templated transcription, initiation; regulation of single-species biofilm formation; sequence-specific DNA binding transcription factor activity; transcription, DNA-templated